# CAPN2 (calpain 2)

Organism: Homo sapiens
Source: PhosphoSitePlus regulatory sites

Modified sites with a known effect (7):
- S50 phosphorylation: GTLFQDPsFPAIPSA | domain Peptidase_C2 | function: activity, induced | process: cell motility, altered; cell adhesion, altered | PMID 14993287; 26248159
- K280 ubiquitylation: ESNGSLQkLIRIRNP | domain Peptidase_C2 | function: ubiquitination | note: KCTD7?Cullin-3 controls calpain 1 and calpain 2 using diferent polyubiquitination chains at different protein sites | PMID 36964131
- S369 phosphorylation: DGNWRRGsTAGGCRN | domain Calpain_III | function: activity, inhibited | process: cell motility, altered | PMID 11909964
- T370 phosphorylation: GNWRRGStAGGCRNY | domain Calpain_III | function: activity, inhibited | process: cell motility, altered | PMID 11909964
- K390 sumoylation: MNPQYLIkLEEEDED | domain Calpain_III | function: enzymatic activity, induced | process: cell motility, induced | PMID 19422794
- Y625 phosphorylation: RSGTMNSyEMRKALE | function: enzymatic activity, induced | process: carcinogenesis, induced; cell growth, inhibited | PMID 35697802
- K674 ubiquitylation: VRLETLFkIFKQLDP | function: ubiquitination | note: KCTD7?Cullin-3 controls calpain 1 and calpain 2 using diferent polyubiquitination chains at different protein sites | PMID 36964131

Protein type: EC 3.4.22.53; Motility/polarity/chemotaxis; Protease
UniProt: P17655
